Resins, Plant
Homo sapiens, Comparative Toxicogenomics Database, MeSH D012116

Resins, Plant results in increased expression of protein:
- BCL2L11, BID, HSPD1, TNFRSF10A, TNFRSF10B, XIAP (PMID 27268964)

Resins, Plant results in decreased expression of protein:
- BCL2, BCL2L2, BIRC5, TNFRSF10D (PMID 27268964)

Resins, Plant results in increased activity of protein:
- CASP3, CASP8, CASP9 (PMID 27268964)

Effects on cell and tissue processes:
- Resins, Plant results in increased apoptotic process, in HCT116 Cells (PMID 27268964)
- Resins, Plant results in decreased cell population proliferation, in HCT116 Cells (PMID 27268964)
- Resins, Plant results in decreased cell population proliferation, in HT29 Cells (PMID 27268964)
- Resins, Plant results in decreased cell population proliferation, in Colon, Cell Line, Tumor (PMID 27268964)
- Resins, Plant results in increased cellular response to DNA damage stimulus, in HCT116 Cells (PMID 27268964)
- Resins, Plant results in increased cytochrome c biosynthetic process, in HCT116 Cells (PMID 27268964)
- Resins, Plant results in increased negative regulation of mitotic cell cycle, in HCT116 Cells (PMID 27268964)
- Resins, Plant results in increased reactive oxygen species biosynthetic process, in HCT116 Cells (PMID 27268964)
- Resins, Plant affects regulation of mitochondrial membrane potential, in HCT116 Cells (PMID 27268964)
